A compound

Properties:
* Formula: C5H10N2O2
* Exact mass: 130.0742
* Mol weight: 130.15

Reactions:
* (S)-Piperazine-2-carboxamide + H2O <=> this compound + Ammonia (R09649, EC 3.5.1.101)

The compound described above: (S)-Piperazine-2-carboxylate
KEGG compound C19783
Also called: (S)-Piperazine-2-carboxylic acid; (S)-2-Piperazinecarboxylate

Cross-references:
* PubChem: 135626250
